MNXR171212: alpha-N-dichloroacetyl-p-aminophenylserinol N-oxygenase

Reaction: AH2 (MNXM1105763) + 2 O2 (MNXM735438) + alpha-N-dichloroacetyl-p-aminophenylserinol (MNXM748361) = A (MNXM35) + chloramphenicol (MNXM736341) + 2 H2O (WATER)
Not balanced or not checked.
Compounds:
- AH2 (MNXM1105763; chebi:17499), H4*, charge 0, SMILES [H][*]([H])([H])[H]
- O2 (MNXM735438; chebi:15379), O2, charge 0, SMILES O=O
- alpha-N-dichloroacetyl-p-aminophenylserinol (MNXM748361; chebi:47325), C11H14Cl2N2O3, charge 0, SMILES NC1=CC=C([C@@H](O)[C@@H](CO)NC(=O)C(Cl)Cl)C=C1
- A (MNXM35; chebi:13193), H4*, charge 0, SMILES [H][*]([H])([H])[H]
- chloramphenicol (MNXM736341; chebi:17698), C11H12Cl2N2O5, charge 0, SMILES O=C(N[C@H](CO)[C@H](O)C1=CC=C([N+](=O)[O-])C=C1)C(Cl)Cl
- H2O (WATER; mnx:WATER), H2O, charge 0, SMILES [H]O[H]
EC numbers: 1.14.99.67 (alpha-N-dichloroacetyl-p-aminophenylserinol N-oxygenase)

The same reaction in each source database:
- Rhea 58884: alpha-N-dichloroacetyl-p-aminophenylserinol + AH2 + 2 O2 = chloramphenicol + A + 2 H2O
